ketohexokinase
Class: enzyme
Family: Sugar kinases
Genes: human KHK; mouse Khk; rat Khk

Ligands:
1. LY3522348 (inhibitor, inhibition; pIC50 7.4; human; PMID 37992274)
2. LY3522348 (inhibitor, inhibition; pIC50 7.6-7.7; human; PMID 37992274)
3. PF-06835919 (inhibitor, inhibition; pIC50 8.0; human; PMID 32910646)